MNXR151004: reaction in the MetaNetX namespace

Reaction: adenine + ribosyl hopane = Adenosylhopane + H2O
Mass and charge balanced.
Compounds:
- adenine (MNXM168; chebi:16708), C5H5N5, charge 0, SMILES NC1=C2N=CNC2=NC=N1
- ribosyl hopane (MNXM740416; metacycM:CPD-14523), C35H60O4, charge 0, SMILES CC(CCC1O[C@@H](O)[C@H](O)[C@@H]1O)C1CC[C@@]2(C)C1CC[C@]1(C)C2CCC2[C@@]3(C)CCCC(C)(C)C3CC[C@]21C
- Adenosylhopane (MNXM741747; keggC:C21117), C40H63N5O3, charge 0, SMILES C[C@H](CC[C@H]1O[C@@H](N2C=NC3=C2N=CN=C3N)[C@H](O)[C@@H]1O)[C@H]1CC[C@]2(C)[C@H]3CC[C@@H]4[C@@]5(C)CCCC(C)(C)[C@@H]5CC[C@@]4(C)[C@]3(C)CC[C@@H]12
- H2O (WATER; mnx:WATER), H2O, charge 0, SMILES [H]O[H]

The same reaction in each source database:
- MetaCyc RXN-13529: adenosyl hopane + H2O => ribosyl hopane + adenine
- ModelSEED rxn45809: H2O + LMPR04000012 = Adenine + (5-D-ribonyl)hopane
